Activation of human inositol-requiring enzyme type 1A (IRE1A)-dependent signaling pathway with its downstream targets
The Structure, Activation and Signaling of IRE1 and Its Role in Determining Cell Fate. Natalia Siwecka, et al. Biomedicines. 2021 Feb;9(2):156. PMC7914947, F2

The activation of human inositol-requiring enzyme type 1α (IRE1α)-dependent signaling pathway with its downstream targets. The IRE1α activation occurs upon association of binding immunoglobulin protein (BiP) with misfolded protein and its subsequent dissociation from IRE1α, or alternatively upon direct binding of misfolded protein by the N-terminal luminal domain (NLD) of IRE1α. The following oligomerization, often of more than four IRE1α molecules, is required for further trans-autophosphorylation process and activation of kinase and RNase domains. The full kinase/RNase activity positively correlates with the increasing number of IRE1α oligomers. Activated IRE1α induces the following cellular processes: The unconventional splicing of x-box binding protein 1 (XBP1) mRNA, regulated IRE1-Dependent Decay (RIDD) and TNF Receptor Associated Factor 2/apoptosis signal-regulating kinase 1/mitogen-activated protein kinase kinase4/7/c-Jun N-terminal kinase/p38 (TRAF2/ASK1/MKK4/7/JNK/p38) signaling pathway. The pro-survival or pro-apoptotic effect of IRE1α activation is exerted by selective induction of its specific branches and depends on numerous factors, mainly the severity and timing of cellular stress conditions.
